# HEPACAM-MLC1-Na,K-ATPase-Kir4.1-AQP4-TRPV4 complex

Organism: Homo sapiens
Source: CORUM
Cell line: astrocytoma cell line U251
Purification: affinity chromatography technology
Reference: PMID 22328087

Subunits (6):
- AQP4 (aquaporin 4): Aquaporin-4
- ATP1B1 (ATPase Na+/K+ transporting subunit beta 1): Sodium/potassium-transporting ATPase subunit beta-1
- HEPACAM (hepatic and glial cell adhesion molecule): Hepatic and glial cell adhesion molecule
- KCNJ10 (potassium inwardly rectifying channel subfamily J member 10): ATP-sensitive inward rectifier potassium channel 10
- MLC1 (modulator of VRAC current 1): Membrane protein MLC1
- TRPV4 (transient receptor potential cation channel subfamily V member 4): Transient receptor potential cation channel subfamily V member 4

Synonyms: AQP4-ATP1B1-HEPACAM-KCNJ10-MLC1-TRPV4 complex
Functions: plasma membrane; intracellular water homeostasis
